# TIM23 subcomplex (TIMM17B, TIMM23, TIMM44), mitochondrial

Organism: Homo sapiens
Source: CORUM
Cell line: mitochondria from frozen HeLa cells; multiple human adult and fetal tissues
Purification: coimmunoprecipitation; far western blotting; molecular sieving
Reference: PMID 10339406

Translocation of nuclear-encoded mitochondrial preproteins is mediated by translocases in the outer (TOM) and inner (TIM) membranes.

Subunits (3):
- TIMM17B (translocase of inner mitochondrial membrane 17B): Mitochondrial import inner membrane translocase subunit Tim17-B
- TIMM23 (translocase of inner mitochondrial membrane 23): Mitochondrial import inner membrane translocase subunit Tim23
- TIMM44 (translocase of inner mitochondrial membrane 44): Mitochondrial import inner membrane translocase subunit TIM44

Synonyms: TIM (TIM17B, TIM23, TIM44) complex, mitochondrial
Functions: mitochondrion; mitochondrial inner membrane; TIM23 mitochondrial import inner membrane translocase complex; protein targeting to mitochondrion; mitochondrial transport; protein transport; protein transmembrane transport
